MNXR167924: reaction in the MetaNetX namespace

Reaction: tetradecanoyl-CoA + 1,2-di-(9Z-octadecenoyl)-sn-glycerol = 1,2-di-(9Z)-octadecenoyl-3-tetradecanoyl-sn-glycerol + CoA
Mass and charge balanced.
Compounds:
- tetradecanoyl-CoA (MNXM1104283; chebi:57385), C35H58N7O17P3S, charge -4, SMILES CCCCCCCCCCCCCC(=O)SCCNC(=O)CCNC(=O)[C@H](O)C(C)(C)COP(=O)([O-])OP(=O)([O-])OC[C@H]1O[C@@H](N2C=NC3=C2N=CN=C3N)[C@H](O)[C@@H]1OP(=O)([O-])[O-]
- 1,2-di-(9Z-octadecenoyl)-sn-glycerol (MNXM741599; chebi:52333), C39H72O5, charge 0, SMILES CCCCCCCC/C=C\CCCCCCCC(=O)OC[C@H](CO)OC(=O)CCCCCCC/C=C\CCCCCCCC
- 1,2-di-(9Z)-octadecenoyl-3-tetradecanoyl-sn-glycerol (MNXM1105124; chebi:77684), C53H98O6, charge 0, SMILES CCCCCCCC/C=C\CCCCCCCC(=O)OC[C@H](COC(=O)CCCCCCCCCCCCC)OC(=O)CCCCCCC/C=C\CCCCCCCC
- CoA (MNXM727276; chebi:57287), C21H32N7O16P3S, charge -4, SMILES CC(C)(COP(=O)([O-])OP(=O)([O-])OC[C@H]1O[C@@H](N2C=NC3=C2N=CN=C3N)[C@H](O)[C@@H]1OP(=O)([O-])[O-])[C@@H](O)C(=O)NCCC(=O)NCCS

The same reaction in each source database:
- Rhea 41051: 1,2-di-(9Z-octadecenoyl)-sn-glycerol + tetradecanoyl-CoA = 1,2-di-(9Z)-octadecenoyl-3-tetradecanoyl-sn-glycerol + CoA
